A biochemical reaction

[Equation]
Long-chain acyl-[acyl-carrier protein] + Malonyl-[acyl-carrier protein] <=> Long-chain 3-oxoacyl-[acyl-carrier protein] + CO2 + Acyl-carrier protein

[Compounds]
CO2 (C00011, CO2)
Acyl-carrier protein (C00229, HSR)
Malonyl-[acyl-carrier protein] (C01209, C3H3O3SR)
Long-chain acyl-[acyl-carrier protein] (C20683, C3H4OSR2)
Long-chain 3-oxoacyl-[acyl-carrier protein] (C22858, C5H6O2SR2)

[Substrate-product pairs]
Acyl-carrier protein / Long-chain acyl-[acyl-carrier protein] (RC00039)
Long-chain acyl-[acyl-carrier protein] / Long-chain 3-oxoacyl-[acyl-carrier protein] (RC02728)
Malonyl-[acyl-carrier protein] / Long-chain 3-oxoacyl-[acyl-carrier protein] (RC02888)

[Pathways]
Mycolic acid biosynthesis (map00074)
Metabolic pathways (map01100)
Biosynthesis of secondary metabolites (map01110)

[Modules]
Meromycolic acid biosynthesis, initiation and elongation FAS II (KasA) (M00885)
Meromycolic acid biosynthesis, initiation and elongation FAS II (KasA and KasB) (M00886)

Name of this reaction: long-chain-acyl-[acyl-carrier protein]:malonyl-[acyl-carrier protein] C-acyltransferase (decarboxylating)
KEGG reaction R13258

[Enzymes]
meromycolic acid 3-oxoacyl-(acyl carrier protein) synthase I (EC 2.3.1.293)

[Orthologs]
meromycolic acid 3-oxoacyl-[acyl-carrier protein] synthase I (kasA, K11609)

[Comment]
general reaction
